Target: SHH
Organism: Homo sapiens
Identifier: Q15465
Protein name: Sonic hedgehog protein

Regulation collected from pathway and interaction resources:
1. HHAT (Protein-cysteine N-palmitoyltransferase HHAT) activates SHH [HINT, KEGG-MEDICUS, SIGNOR, SignaLink3, Wang; PMID 34112694, 35831507, 15075292, 18534984, 23331499]
2. DISP1 (Protein dispatched homolog 1) activates SHH [HINT, KEGG-MEDICUS, SIGNOR, SignaLink3; PMID 34845226, 22902404, 14556242, 23331499]
3. GAS1 (Growth arrest-specific protein 1) activates or inhibits SHH [Cui2007, HINT, HPRD, NetPath, SPIKE, SignaLink3, Wang; PMID 11572986, 35231446, 18988627, 23331499]
4. BOC (Brother of CDO) activates SHH [HPMR, NetPath, SignaLink3; PMID 17086203, 16647304, 23331499]
5. EXTL1 (Exostosin-like 1) activates (majority of sources) or inhibits SHH [SIGNOR, SignaLink3; PMID 15614771, 11944914, 23331499]
6. HHIP (Hedgehog-interacting protein) activates or inhibits SHH [CellPhoneDB, Cui2007, HINT, HPRD, IntAct, Lit-BM-17, NetPath, SIGNOR, SignaLink3, Wang; PMID 19561609, 10050855, 23331499]
7. CDO1 (Cysteine dioxygenase type 1) activates SHH [SIGNOR, SignaLink3; PMID 16647304, 23331499]
8. DISP2 (Protein dispatched homolog 2) activates SHH [SignaLink3; PMID 15645143, 23331499]
9. DISP3 (Protein dispatched homolog 3) activates SHH [SignaLink3; PMID 15645143, 23331499]
10. GPC3 (Glypican-3) activates SHH [SignaLink3; PMID 18505598, 23331499]
11. LRP2 (Low-density lipoprotein receptor-related protein 2) activates SHH [SignaLink3, Wang; PMID 11964399, 23331499]
12. GPC6 (Glypican-6) activates SHH [SIGNOR; PMID 31756413]
13. SLITRK5 (SLIT and NTRK-like protein 5) inhibits SHH [SIGNOR; PMID 34326333]
14. Signalling regulators without a cited paper, each inhibits SHH: CDKN2A, TP63 [Wang]
15. Signalling regulators without a cited paper, each activates SHH: FOXA1 [Wang]; SCUBE2 [KEGG-MEDICUS]
16. GLI3 (Transcription activator GLI3) represses transcription of SHH [ExTRI, GEREDB, Pavlidis2021, RegNetwork, TRED, DoRothEA confidence D; PMID 12435627, 14602680, 18728187, 19906872, 20426846, 28533268, 9073443, 9152009]
17. FOXA2 (Hepatocyte nuclear factor 3-beta) induces transcription of SHH [ExTRI, GOA; PMID 11763995, 15468917, 20849957, 24431302, 24968361, 9233805]
18. HAND2 (Heart- and neural crest derivatives-expressed protein 2) induces transcription of SHH [ExTRI, GEREDB, NTNU.Curated; PMID 12070084, 16717186, 20386744, 20826535, 22438573]
19. NFKB1 complex induces transcription of SHH [ExTRI, NTNU.Curated; PMID 16849549, 18772349, 20180807, 22995914]
20. NFKB1+NFKB2 complex induces transcription of SHH [ExTRI, NTNU.Curated; PMID 16849549, 18772349, 20180807, 22995914]
21. NFKB1+REL complex induces transcription of SHH [ExTRI, NTNU.Curated; PMID 16849549, 18772349, 20180807, 22995914]
22. NFKB1+RELA complex induces transcription of SHH [ExTRI, NTNU.Curated; PMID 16849549, 18772349, 20180807, 22995914]
23. NFKB1+RELB complex induces transcription of SHH [ExTRI, NTNU.Curated; PMID 16849549, 18772349, 20180807, 22995914]
24. NFKB2 complex induces transcription of SHH [ExTRI, NTNU.Curated; PMID 16849549, 18772349, 20180807, 22995914]
25. NFKB2+REL complex induces transcription of SHH [ExTRI, NTNU.Curated; PMID 16849549, 18772349, 20180807, 22995914]
26. NFKB2+RELA complex induces transcription of SHH [ExTRI, NTNU.Curated; PMID 16849549, 18772349, 20180807, 22995914]
27. NFKB2+RELB complex induces transcription of SHH [ExTRI, NTNU.Curated; PMID 16849549, 18772349, 20180807, 22995914]
28. REL complex induces transcription of SHH [ExTRI, NTNU.Curated; PMID 16849549, 18772349, 20180807, 22995914]
29. RELA complex induces transcription of SHH [ExTRI, NTNU.Curated; PMID 16849549, 18772349, 20180807, 22995914]
30. RELA+RELB complex induces transcription of SHH [ExTRI, NTNU.Curated; PMID 16849549, 18772349, 20180807, 22995914]
31. RELB complex induces transcription of SHH [ExTRI, NTNU.Curated; PMID 16849549, 18772349, 20180807, 22995914]
32. REL+RELA complex induces transcription of SHH [ExTRI, NTNU.Curated; PMID 16849549, 18772349, 20180807, 22995914]
33. REL+RELB complex induces transcription of SHH [ExTRI, NTNU.Curated; PMID 16849549, 18772349, 20180807, 22995914]
34. GLI1 (Transcription activator GLI1) induces transcription of SHH [GEREDB, TFactS; PMID 16855373, 19384336, 9247260]
35. ETV4 (ETS translocation variant 4) represses transcription of SHH [ExTRI, GEREDB, NTNU.Curated, ReMap, DoRothEA confidence D; PMID 19386269, 20826535]
36. CDX2 (Homeobox protein CDX-2) represses transcription of SHH [ExTRI, HOCOMOCO, KEGG, NTNU.Curated, DoRothEA confidence C; PMID 20199401]
37. ETV5 (ETS translocation variant 5) represses transcription of SHH [ExTRI, NTNU.Curated; PMID 20826535]
38. FOXA1 (Hepatocyte nuclear factor 3-alpha) induces transcription of SHH [ExTRI, NTNU.Curated, PAZAR, DoRothEA confidence D; PMID 19916800]
39. LEF1 (Lymphoid enhancer-binding factor 1) induces transcription of SHH [Pavlidis2021; PMID 12502739]
40. MSX1 (Homeobox protein MSX-1) induces transcription of SHH [ExTRI, GEREDB, NTNU.Curated; PMID 10704389]
41. MTF2 (Metal-response element-binding transcription factor 2) represses transcription of SHH [ExTRI, NTNU.Curated; PMID 15294861]
42. PAX3 (Paired box protein Pax-3) induces transcription of SHH [TRRUST, DoRothEA confidence D; PMID 20569257]
43. PAX9 (Paired box protein Pax-9) induces transcription of SHH [ExTRI, NTNU.Curated; PMID 24173808]
44. RELA (Transcription factor p65) induces transcription of SHH [ExTRI, NTNU.Curated; PMID 18772349]
45. RORA (Nuclear receptor ROR-alpha) induces transcription of SHH [SIGNOR; PMID 19381306]
46. SOX2 (Transcription factor SOX-2) induces transcription of SHH [ARACNe-GTEx, ExTRI, NTNU.Curated, PAZAR, Pavlidis2021, DoRothEA confidence D; PMID 19734891]
47. SOX9 (Transcription factor SOX-9) induces transcription of SHH [TRRUST, DoRothEA confidence D; PMID 20569257]
48. STAT3 (Signal transducer and activator of transcription 3) induces transcription of SHH [TRRUST, DoRothEA confidence D; PMID 22554932]
49. TWIST1 (Twist-related protein 1) represses transcription of SHH [ExTRI, GEREDB, NTNU.Curated; PMID 20826535]
50. Small molecules without a cited paper, each acts on SHH: 24776445, 444795 [CancerDrugsDB]
51. Binding partners, no direction known: SHH [HINT, HPRD, NetPath; PMID 10753901, 11395778, 11572986, 11959830, 16647304, 8906787]

Intercellular roles and location: adhesion, cell adhesion, cell surface ligand, extracellular, intracellular, ligand, plasma membrane, receptor, secreted, transmembrane
SIGNOR pathways: Sonic Hedgehog
NetPath pathways: Hedgehog; Notch
SignaLink pathways: Hedgehog